UPR pathway
General Pathophysiology in Retinal Degeneration. Katherine J. Wert, et al. Dev Ophthalmol. ;53:33-43. PMC4405532, F3

UPR pathway. The three integral membrane proteins that are activated to initiate the UPR pathway: PERK, ATF6 and IRE1. PERK = Pancreatic ER eIF2α kinase; K = RNA-binding domain; ATF6 = activating transcription factor 6; bZIP = basic leucine zipper domain; R = regulatory domain.

Candidate Homo sapiens genes, from OCR of the figure and alias matching: EIF2AK3, ATF6, ERN1
